Fulvestrant
Salmo salar, Comparative Toxicogenomics Database, MeSH D000077267

Interactions in context:
- [3,4,3',4'-tetrachlorobiphenyl co-treated with Fulvestrant] results in increased expression of AHR1B mRNA (PMID 17291011)
- [4-nonylphenol co-treated with Fulvestrant] results in increased expression of AHRR mRNA (PMID 17291011)
- Fulvestrant inhibits the reaction [4-nonylphenol results in increased expression of ESR1 mRNA] (PMID 17291011)
- Fulvestrant inhibits the reaction [[4-nonylphenol co-treated with 3,4,3',4'-tetrachlorobiphenyl] results in decreased expression of ESR2 mRNA] (PMID 17291011)
